MNXR137313: 3-ketoacyl-CoA thiolase, peroxisomal

Reaction: dodecanoyl-CoA (MNXM1092909) + acetyl-CoA (MNXM1104266) + H2O (WATER) = 3-keto-C14-CoA (MNXM6819) + CoA (MNXM727276) + O2 (MNXM735438)
Not balanced or not checked.
Compounds:
- dodecanoyl-CoA (MNXM1092909; chebi:57375), C33H54N7O17P3S, charge -4, SMILES CCCCCCCCCCCC(=O)SCCNC(=O)CCNC(=O)[C@H](O)C(C)(C)COP(=O)([O-])OP(=O)([O-])OC[C@H]1O[C@@H](N2C=NC3=C2N=CN=C3N)[C@H](O)[C@@H]1OP(=O)([O-])[O-]
- acetyl-CoA (MNXM1104266; chebi:57288), C23H34N7O17P3S, charge -4, SMILES CC(=O)SCCNC(=O)CCNC(=O)[C@H](O)C(C)(C)COP(=O)([O-])OP(=O)([O-])OC[C@H]1O[C@@H](N2C=NC3=C2N=CN=C3N)[C@H](O)[C@@H]1OP(=O)([O-])[O-]
- H2O (WATER; mnx:WATER), H2O, charge 0, SMILES [H]O[H]
- 3-keto-C14-CoA (MNXM6819; seedM:cpd16781)
- CoA (MNXM727276; chebi:57287), C21H32N7O16P3S, charge -4, SMILES CC(C)(COP(=O)([O-])OP(=O)([O-])OC[C@H]1O[C@@H](N2C=NC3=C2N=CN=C3N)[C@H](O)[C@@H]1OP(=O)([O-])[O-])[C@@H](O)C(=O)NCCC(=O)NCCS
- O2 (MNXM735438; chebi:15379), O2, charge 0, SMILES O=O

The same reaction in each source database:
- ModelSEED rxn13052 (3-ketoacyl-CoA thiolase, peroxisomal; 3-ketoacyl-CoA thiolase; POT1_3): O2 + CoA + 3-keto-C14-CoA = H2O + Acetyl-CoA + Lauroyl-CoA
